A drug

[Properties]
- Formula: C22H26ClN7O2S. H2O
- Exact mass: 505.1663
- Mol weight: 506.02

[Efficacy]
- Antineoplastic, Tyrosine kinase inhibitor

[Diseases]
- Chronic myeloid leukemia (Philadelphia chromosome positive)
- Acute lymphoblastic leukemia (Philadelphia chromosome positive)

[Targets]
- BCR-ABL [HSA_VAR:25v1]
- KIT (CD117)
- SRC
- LCK
- YES1
- FYN
- EPHA2
- PDGFRB

[Pathways of the targets]
- MAPK signaling pathway (hsa04010)
- ErbB signaling pathway (hsa04012)
- VEGF signaling pathway (hsa04370)
- Pathways in cancer (hsa05200)
- Chronic myeloid leukemia (hsa05220)

[Networks]
- Chronic myeloid leukemia (nt06276)

[Metabolism]
- Enzyme: CYP3A4, FMO3, UGT

[Class]
- Antineoplastic
- DG01918  Tyrosine kinase inhibitor
- DG03161  BCR-ABL inhibitor
- Metabolizing enzyme substrate
- DG01633  CYP3A/CYP3A4 substrate
- DG02913  CYP3A4 substrate
- DG03306  FMO substrate
- DG02950  FMO3 substrate
- DG02924  UGT substrate

Name of this drug: Dasatinib (USAN)
KEGG drug D06414
Also called: Dasatinib hydrate (JAN); Sprycel (TN)

[Classification]
- Anatomical Therapeutic Chemical (ATC) classification > L ANTINEOPLASTIC AND IMMUNOMODULATING AGENTS > L01 ANTINEOPLASTIC AGENTS > L01E PROTEIN KINASE INHIBITORS > L01EA BCR-ABL tyrosine kinase inhibitors > L01EA02 Dasatinib
- USP drug classification > Antineoplastics > Molecular Target Inhibitors > Multitargeted Kinase Inhibitors, BCR-ABL > Dasatinib
- Therapeutic category of drugs in Japan > 4  Agents affecting cellular function > 42  Antineoplastics > 429  Miscellaneous > 4291  Other Antitumors
- Drug groups > Antineoplastic > DG01918  Tyrosine kinase inhibitor > DG03161  BCR-ABL inhibitor > DG00714  Dasatinib
- Drug groups > Metabolizing enzyme substrate > DG01633  CYP3A/CYP3A4 substrate > DG02913  CYP3A4 substrate > DG00714  Dasatinib
- Drug groups > Metabolizing enzyme substrate > DG03306  FMO substrate > DG02950  FMO3 substrate > DG00714  Dasatinib
- Drug groups > Metabolizing enzyme substrate > DG02924  UGT substrate > DG00714  Dasatinib
- Target-based classification of drugs > Protein kinases > Receptor tyrosine kinases (RTK) > PDGFR family > PDGFRB
- Target-based classification of drugs > Protein kinases > Receptor tyrosine kinases (RTK) > PDGFR family > KIT (CD117)
- Target-based classification of drugs > Protein kinases > Receptor tyrosine kinases (RTK) > EPH family > EPHA2
- Target-based classification of drugs > Protein kinases > Non-receptor tyrosine kinases > SRC family > SRC
- Target-based classification of drugs > Protein kinases > Non-receptor tyrosine kinases > SRC family > FYN
- Target-based classification of drugs > Protein kinases > Non-receptor tyrosine kinases > SRC family > LCK
- Target-based classification of drugs > Protein kinases > Non-receptor tyrosine kinases > SRC family > YES1
- Target-based classification of drugs > Protein kinases > Non-receptor tyrosine kinases > ABL family > BCR-ABL [HSA_VAR:25v1]
- New drug approvals in the USA [br08319.html] > New molecular entities and new therapeutic biological products
- New drug approvals in Europe [br08329.html] > European public assessment reports (EPAR) authorised medicine
- New drug approvals in Japan [br08318.html] > Drugs with new active ingredients
- New drug approvals in the USA, Europe and Japan [br08328.html] > Approval dates by FDA, EMA and PMDA
- Drug metabolizing enzymes and transporters [br08309.html] > Drug metabolizing enzymes
- Pharmacogenomic biomarkers [br08341.html] > Somatic variations in targeted cancer therapies

[Comment]
- Therapeutic category: 4291
- ATC code: L01EA02
- Chemical structure group: DG00714
- Product (DG00714): D03658<JP> D06414<JP/US>

[Cross-references]
- CAS: 863127-77-9
- PubChem: 47208070
- ChEBI: 70839
- LigandBox: D06414
